Reaction: H2O + D-Glucoside <-> alpha-D-Glucose + ROH (SABIO-RK)
Pathways: Metabolic pathways; Starch and sucrose metabolism
KEGG Reaction: R03527